Compound: trans,octacis-Decaprenylphospho-beta-D-ribofuranose 5-phosphate
KEGG compound C20352

Properties:
- Formula: C55H92O11P2
- Exact mass: 990.6115
- Mol weight: 991.26

Reactions:
- Decaprenol phosphate + 5-Phospho-alpha-D-ribose 1-diphosphate <=> trans,octacis-Decaprenylphospho-beta-D-ribofuranose 5-phosphate + Diphosphate (R10095, EC 2.4.2.45)
- trans,octacis-Decaprenylphospho-beta-D-ribofuranose 5-phosphate + H2O <=> trans,octacis-Decaprenylphospho-beta-D-ribofuranose + Orthophosphate (R13371, EC 3.1.3.111)

Cross-references:
- PubChem: 163312090
